Compound: Ferricytochrome c3
KEGG compound C02682

Reactions
* 2 Ferricytochrome c3 + Hydrogen <=> 2 Ferrocytochrome c3 + 2 H+ (R04015, EC 1.12.2.1)
* Sulfite + Hydrogen sulfide + 2 Ferricytochrome c3 <=> Thiosulfate + 2 Ferrocytochrome c3 (R11606, EC 1.8.2.5)

Cross-references
* PubChem: 5651
